Organism: Bos taurus
Type: enzyme
General function: Amino acid transport and metabolism

## Associated metabolites
Zinc

Protein: Aminopeptidase B (gene AP-B, UniProt A2T1U6, BMDBP01036)